A Simplified Ventricular Myocyte Model (CellML model)

Publication: PMID 12779708

This version of this model has had a stimulus protocol added (James Lawson, 15/06/07) to allow it to simulate trains of action potentials. The previous version was created by Penny Noble of Oxford University, and is known to read in COR and PCEnv. The parameter values used in this variant (GP) of the Fenton-Karma model are the GP values - the experimental steady-state curves extracted by Girouard et al. from optical recordings of membrane potentials on the epicardial surface of the left ventricle of a guinea pig during plane wave pacing at fixed cycle lengths - see Table 1 of the 1998 model errata. Simulations of this CellML model can be run using CMISS.
Girouard et al., Circulation 93, pp. 603 to 613, 1996
Ventricular fibrillation (VF) is a disorganised electrical wave activity that disrupts the regular and synchronised contraction of the ventricular muscle and consequently destroys the main pumping function of the heart. Research to date has suggested that electrical vortices are the mechanism underlying VF. These are manisfested in the 2D heart as spiral waves, and in the 3D heart as scroll waves of action potential. Compared with the extensive knowledge available on vortex filament behaviour in an isotropic medium, relatively little is known about how the vortices behave in the anisotropic ventricular muscle. This 1998 publication by Fenton and Karma (fully referenced below) explores the dynamics of the vortex filament in continuous myocardium via numerical simulation.
Over the past 25 to 30 years, mathematical models that describe ventricular action potential have become increasingly complex as new experimental data has become available and has been incorporated into the mathematical equations. Although these complex models are more realistic, they are also computationally expensive to run, and isolating subsets of essential parameters from the model is difficult. One traditional method for avoiding this complexity is to use simplified models such as the FitzHugh-Nagumo model, 1961. However, these simplified models have been criticised as being too simple and as not having the capacity to fully capture certain important features of the ventricular action potential.
The modelling approach that Fenton and Karma take is to use a simplified ionic model of ventricular action potential with three membrane currents. This model retains enough detail to quantitatively reproduce the behaviour of the ventricular action potential captured by the more complex ionic models of cardiac action potential (such as the Beeler-Reuter 1977 model, and the original Luo-Rudy 1991 model), but it is less computationally expensive than these other models.
The three currents in the Fenton-Karma model are:
Ifi , a fast inward current which corresponds to the INa current
Iso , a slow outward current which corresponds to the IK current
Isi , a slow inward current which corresponds to the ICa current
(see below). The authors choose to use these labels as opposed to Na, K and Ca, as a reminder that Ifi , Iso , and Isi do not actually represent measured currents, but only their activation, inactivation and reactivation dynamics which are needed to quantitatively reproduce restitution properties.
Model validation indicates that this simplified model is able to faithfully reproduce the 2D patterns of reentry of the more complex models.
The complete original paper reference is cited below:
Vortex dynamics in three-dimensional continuous myocardium with fiber rotation: Filament instability and fibrillation, Flavio Fenton and Alain Karma, 1998, Chaos , 8, 20-47. (Full text (HTML) and PDF versions of the article are available to subscribers on the Chaos website.) PubMed ID: 12779708
The Fenton-Karma model has been described here in CellML (the raw CellML description of the Fenton-Karma model can be downloaded in various formats as described in ).

Component membrane
  values: u = 0, Cm = 1 uF per cm2, V_0 = -85 mV, V_fi = 15 mV
  d(u)/dtime = -(J_fi + J_so + J_si + J_stim)
  Vm = V_0 + u * (V_fi - V_0)
Component p
  values: u_c = 0.13 mV
  p = {0 if u < u_c; otherwise 1}
Component q
  values: u_v = 0.025
  q = {0 if u < u_v; otherwise 1}
Component fast_inward_current
  values: g_fi_max = 8.7 mS per cm2
  tau_d = Cm / g_fi_max
  J_fi = (-v) * p * (1 - u) * (u - u_c) / tau_d
Component fast_inward_current_v_gate
  values: v = 1, tau_v1_minus = 333 ms, tau_v2_minus = 40 ms, tau_v_plus = 10 ms
  tau_v_minus = q * tau_v1_minus + (1 - q) * tau_v2_minus
  d(v)/dtime = (1 - p) * (1 - v) / tau_v_minus - p * v / tau_v_plus
Component slow_outward_current
  values: tau_0 = 12.5 ms, tau_r = 25 ms
  J_so = u * (1 - p) / tau_0 + p / tau_r
Component slow_inward_current
  values: tau_si = 22.22 ms, u_csi = 0.85, k = 10
  J_si = (-w) * (1 + tanh(k * (u - u_csi))) / (2 * tau_si)
Component slow_inward_current_w_gate
  values: w = 1, tau_w_minus = 65 ms, tau_w_plus = 1000 ms
  d(w)/dtime = (1 - p) * (1 - w) / tau_w_minus - p * w / tau_w_plus
Component stimulus_protocol
  values: IstimStart = 10 ms, IstimEnd = 50000 ms, IstimAmplitude = -0.2 per ms, IstimPeriod = 1000 ms, IstimPulseDuration = 1 ms
  Istim = {IstimAmplitude if time >= IstimStart and time <= IstimEnd and time - IstimStart - floor((time - IstimStart) / IstimPeriod) * IstimPeriod <= IstimPulseDuration; otherwise 0}